Reaction: NADH (MNXM10) + keto-D-fructose (MNXM1363863) + H(+) (MNXM1) = D-sorbitol (MNXM736685) + NAD(+) (MNXM8)
Mass and charge balanced.
Compounds:
- NADH (MNXM10; chebi:57945), C21H27N7O14P2, charge -2, SMILES NC(=O)C1=CN([C@@H]2O[C@H](COP(=O)([O-])OP(=O)([O-])OC[C@H]3O[C@@H](N4C=NC5=C4N=CN=C5N)[C@H](O)[C@@H]3O)[C@@H](O)[C@H]2O)C=CC1
- keto-D-fructose (MNXM1363863; chebi:48095), C6H12O6, charge 0, SMILES O=C(CO)[C@@H](O)[C@H](O)[C@H](O)CO
- H(+) (MNXM1; mnx:PROTON), H, charge 1, SMILES [H+]
- D-sorbitol (MNXM736685; chebi:17924), C6H14O6, charge 0, SMILES OC[C@@H](O)[C@@H](O)[C@H](O)[C@@H](O)CO
- NAD(+) (MNXM8; chebi:57540), C21H26N7O14P2, charge -1, SMILES NC(=O)C1=CC=C[N+]([C@@H]2O[C@H](COP(=O)([O-])OP(=O)([O-])OC[C@H]3O[C@@H](N4C=NC5=C4N=CN=C5N)[C@H](O)[C@@H]3O)[C@@H](O)[C@H]2O)=C1

The same reaction in each source database:
- MetaCyc: D-sorbitol + NAD+ <=> keto-D-fructose + NADH + H+
- Rhea: keto-D-fructose + NADH + H(+) = D-sorbitol + NAD(+)
- SABIO-RK: NADH + H+ + Keto-D-fructose = NAD+ + D-Sorbitol
- SABIO-RK: NAD+ + D-Sorbitol = NADH + H+ + D-Fructose
- SABIO-RK: NAD+ + Sorbitol = NADH + H+ + D-Fructose

Names: D-sorbitol 2-dehydrogenase; L-arabinitol 4-dehydrogenase; L-iditol 2-dehydrogenase; D-xylulose reductase
EC numbers: 1.1.1.12 (L-arabinitol 4-dehydrogenase); 1.1.1.14 (L-iditol 2-dehydrogenase); 1.1.1.9 (D-xylulose reductase)
Source identifiers: MetaCyc RXN-7644, Rhea 33031, SABIO-RK 10249, SABIO-RK 1206, SABIO-RK 8396
MetaNetX MNXR197768
